a medium-chain (3S)-3-hydroxy-2-methylacyl-CoA (cpd44058) in ModelSEED biochemistry

formula C28H43N7O18P3RS, charge -4; SMILES *CCC[C@H](O)C(C)C(=O)SCCNC(=O)CCNC(=O)[C@H](O)C(C)(C)COP(=O)([O-])OP(=O)([O-])OC[C@H]1O[C@@H](n2cnc3c(N)ncnc32)[C@H](O)[C@@H]1OP(=O)([O-])[O-]

MetaCyc Medium-Chain-3S-Hydroxy-2-Methyl-CoAs

Consumed in:
- NAD + a medium-chain (3S)-3-hydroxy-2-methylacyl-CoA <=> NADH + H+ + a medium-chain 2-methyl-3-oxoacyl-CoA (rxn60288)
- a medium-chain (3S)-3-hydroxy-2-methylacyl-CoA <=> H2O + a medium-chain (2E)-2-methyl-2-enoyl-CoA (rxn60448)